Organism: Aliivibrio salmonicida (strain LFI1238) (Vibrio salmonicida (strain LFI1238))

Sub-pathway: N-acetyl-alpha-D-glucosamine 1-phosphate from alpha-D-glucosamine 6-phosphate (route II)
Step 2 of 2: Bifunctional protein GlmU, gene glmU (VSAL_I3057), UniProt B6EHG2, EC 2.7.7.23, 2.3.1.157
  alpha-D-glucosamine 1-phosphate + acetyl-CoA = N-acetyl-alpha-D-glucosamine 1-phosphate + CoA + H(+) [RHEA:13725]
  N-acetyl-alpha-D-glucosamine 1-phosphate + UTP + H(+) = UDP-N-acetyl-alpha-D-glucosamine + diphosphate [RHEA:13509]
  Cofactors: Mg(2+)
  Location: Cytoplasm
  Evidence for the pathway: by sequence model

Sub-pathway: UDP-N-acetyl-alpha-D-glucosamine from N-acetyl-alpha-D-glucosamine 1-phosphate
Step 1 of 1: Bifunctional protein GlmU, gene glmU (VSAL_I3057), UniProt B6EHG2, EC 2.7.7.23, 2.3.1.157
  alpha-D-glucosamine 1-phosphate + acetyl-CoA = N-acetyl-alpha-D-glucosamine 1-phosphate + CoA + H(+) [RHEA:13725]
  N-acetyl-alpha-D-glucosamine 1-phosphate + UTP + H(+) = UDP-N-acetyl-alpha-D-glucosamine + diphosphate [RHEA:13509]
  Cofactors: Mg(2+)
  Location: Cytoplasm
  Evidence for the pathway: by sequence model

Pathway: UDP-N-acetyl-alpha-D-glucosamine biosynthesis (nucleotide-sugar biosynthesis) in Aliivibrio salmonicida (strain LFI1238) (Vibrio salmonicida (strain LFI1238)).
